Nicotine pharmacodynamics pathway
Source: PANTHER, through Pathway Commons. Organism: Homo sapiens.
Genes (40): ADCY1, ADCY2, ADCY3, ADCY4, ADCY5, ADCY6, ADCY7, ADCY8, ADCY9, CHRNA3, CHRNA4, CHRNA5, CHRNA6, CHRNB2, CHRNB3, CHRNB4, CLIC6, DDC, DRD2, DRD4, EPB41, EPB41L1, EPB41L2, FLNA, GNAI1, GNB1, GNG2, KCNK3, KCNK9, PPP1CA, PPP1R1B, PRKACA, PRKACB, PRKACG, PRKAR1A, PRKAR1B, PRKAR2A, PRKAR2B, SLC18A2, TH
Small molecules (6): (S)-nicotine; 3',5'-cyclic AMP; ATP(4-); dioleoyl phosphatidic acid; dopamine; tyrosine
The pairs below are inferred automatically from reactions and complexes. Any citations are for those, not for the pair itself.

Relations between its molecules:
3',5'-cyclic AMP affects PRKACA [PMID 17369818, 18784251, 18799465].
(S)-nicotine affects CHRNA3, CHRNA4, CHRNA5, CHRNA6, CHRNB2, CHRNB3, CHRNB4.
dopamine affects DRD2 [PMID 31024316]; DRD4, GNAI1, GNB1, GNG2.
dioleoyl phosphatidic acid affects SLC18A2.
Each of ADCY1, ADCY2, ADCY4, ADCY5, ADCY6, ADCY7, ADCY8, ADCY9 changes the state of PRKACA, PRKACB, PRKACG [PMID 1677768, 2001286, 2114169, 3104109, 6328915, 7589461 and 20 more]; PRKAR1A, PRKAR1B, PRKAR2A, PRKAR2B [PMID 1677768, 2001286, 2114169, 3104109, 6328915, 7589461 and 23 more].
ADCY3 changes the state of PRKACA, PRKACB, PRKACG [PMID 1677768, 2001286, 2114169, 3104109, 6328915, 7589461 and 21 more]; PRKAR1A, PRKAR1B, PRKAR2A, PRKAR2B [PMID 1677768, 2001286, 2114169, 3104109, 6328915, 7589461 and 24 more].
GNAI1 changes the state of ADCY2 [PMID 2551506, 7476905, 11040035].
PPP1R1B changes the state of PPP1CA, PRKACA.
PRKACA changes the state of KCNK3 [PMID 18516069, 21357689, 21838752]; KCNK9 [PMID 21357689]; PPP1R1B [PMID 6296685, 6501302, 11717349, 11880652, 15536496, 15726118 and 11 more].
TH changes the state of SLC18A2 [PMID 7912402, 10661506, 19815691, 21310168].
PRKACA controls phosphorylation of KCNK3 [PMID 18516069, 21357689, 21838752]; KCNK9 [PMID 21357689]; PPP1R1B [PMID 6296685, 6501302, 11717349, 11880652, 15536496, 15726118 and 11 more].
tyrosine is consumed under control of TH.
ATP(4-) is consumed under control of ADCY1, ADCY4, ADCY5, ADCY6, ADCY7, ADCY9 [PMID 1427768, 1677768, 2001286, 2114169, 3104109, 6328915 and 32 more]; ADCY2, ADCY8 [PMID 1677768, 2001286, 2114169, 3104109, 6328915, 7589461 and 19 more]; ADCY3 [PMID 1427768, 1677768, 2001286, 2114169, 3104109, 6328915 and 33 more].
dioleoyl phosphatidic acid is consumed under control of DDC.
tyrosine is used to produce dioleoyl phosphatidic acid.
ATP(4-) is used to produce 3',5'-cyclic AMP.
dioleoyl phosphatidic acid is used to produce dopamine.
Each of ADCY1, ADCY2, ADCY3, ADCY4, ADCY6, ADCY7, ADCY8, ADCY9 controls production of 3',5'-cyclic AMP [PMID 7814360, 12834807, 14734786].
ADCY5 controls production of 3',5'-cyclic AMP [PMID 7814360, 12834807, 14734786, 15521361].
DDC controls production of dopamine.
TH controls production of dioleoyl phosphatidic acid.
Found in complexes with one another: DRD2, GNAI1, GNB1, GNG2 [PMID 7972043, 9238069, 10518015, 14734786, 15782186, 16099817 and 3 more].
Found in complexes with one another: CLIC6, DRD2.
Found in complexes with one another: DRD2, EPB41.
Found in complexes with one another: DRD2, EPB41L1.
Found in complexes with one another: DRD2, EPB41L2.
Found in complexes with one another: DRD2, FLNA.
Found in complexes with one another: DRD4, GNAI1, GNB1, GNG2 [PMID 14734786].
Found in complexes with one another: CLIC6, DRD4.
Found in complexes with one another: DRD4, EPB41.
Found in complexes with one another: DRD4, EPB41L1.
Found in complexes with one another: DRD4, EPB41L2.
Found in complexes with one another: DRD4, FLNA.
Found in complexes with one another: CHRNA4, CHRNA6, CHRNB2, CHRNB3 [PMID 12202488].
Found in complexes with one another: CHRNA4, CHRNA5, CHRNB2.
Found in complexes with one another: CHRNA3, CHRNB4.